MNXR145535: mannan endoplasmic reticulum transport via diffusion

Reaction: Mannan [side 1] = Mannan [side 2]
Mass and charge balanced. Transport between compartments.
Compounds:
- Mannan (MNXM732284; seedM:cpd11685)

The same reaction in each source database:
- ModelSEED rxn09642 (mannan endoplasmic reticulum transport via diffusion; MANNANter; mannan transport via diffusion): Mannan [inside] = Mannan [outside]
